Organism: Saccharomyces cerevisiae S288C
Source: YHTP2008, clusters from affinity purification and mass spectrometry

Subunits:
SUP35
SUP45

Related known complex: translation release factor complex; eRF3

Complex: High-throughput cluster 262